# Saracatinib
Type: chemical
Organism: Homo sapiens
Identifier: CID:10302451

Targets:
1. Saracatinib (chemical) down-regulates SRC by chemical inhibition. Other